PKC
Oryctolagus cuniculus, iPTMnet

Note: the organism is that of the substrates

Substrates (phosphorylation sites) (1):
- EIF2S2 (eukaryotic translation initiation factor 2 subunit beta): S13 (UniProt); PMID 8024572
